# The Novobiocin Exporter (NbcE) Family (TC 2.A.115)

Transporter Classification Database family. Class 2: Electrochemical Potential-driven Transporters; subclass 2.A: Porters (uniporters, symporters, antiporters).

The NbcE (formerly the YitT (DUF161)) family consists mostly of 6 TMS proteins, where these TMSs are frequently in a 2 2 2 arrangement. However, distant 5 and 3 TMS proteins may be members of this family. Several homologues are annotated as exporters or efflux transporters. The 3-d structure (PDB# 3HLU_A) is available for YitT of Bacillus subtilis. This protein has a DUF161-DUF161-DUF2179 domain arrangement according to CDD. Most homologues are from bacteria with a preponderance from firmicutes, but others are found in more distantly related organisms. One homologue, NbcE of Lactobacillus brevis, has been shown to be a novobiocin exporter (TC# 2.A.115.2.4). It has 195 aas and 4 or 5 TMSs (Pagliai et al. 2010).